Curated chemical-gene interactions, Comparative Toxicogenomics Database
Organism: Mus musculus

The compound results in increased expression of protein:
- Bax, Bnip1, Hmox1 (PMID 12714334)

The compound results in decreased expression of protein:
- Clu, Egr1 (PMID 12714334)

The compound results in increased activity of protein:
- Casp3 (PMID 12714334)

Interactions in context:
- [Doxorubicin co-treated with the compound] results in increased expression of BAX protein (PMID 12714334)
- [Doxorubicin co-treated with the compound] results in increased expression of BNIP1 protein (PMID 12714334)
- [Doxorubicin co-treated with the compound] results in increased activity of CASP3 protein (PMID 12714334)
- [Doxorubicin co-treated with the compound] results in decreased expression of CLU protein (PMID 12714334)
- [Doxorubicin co-treated with the compound] results in decreased expression of EGR1 protein (PMID 12714334)
- [Doxorubicin co-treated with the compound] results in increased expression of HMOX1 protein (PMID 12714334)

Effects on cell and tissue processes:
- the compound inhibits the reaction [Teniposide results in increased apoptotic process], in Bone Marrow Cells (PMID 21430063)
- the compound promotes the reaction [Doxorubicin results in decreased cell cycle], in Cell Line, Tumor (PMID 3107574)
- the compound results in decreased cell cycle, in Cell Line, Tumor (PMID 3107574)
- [the compound co-treated with Doxorubicin] results in increased cell death, in Cell Line, Tumor (PMID 3107574)
- [the compound co-treated with Doxorubicin] results in decreased cell population proliferation, in Cell Line, Tumor (PMID 3107574)
- the compound inhibits the reaction [Teniposide results in increased membrane lipid catabolic process], in Bone Marrow Cells (PMID 21430063)
- the compound inhibits the reaction [Teniposide results in increased response to oxidative stress], in Bone Marrow Cells (PMID 21430063)

Compound: Razoxane (MeSH D011929)
